TMEM210 (Homo sapiens): relations recorded in Comparative Toxicogenomics Database

TMEM210 is affected by benzo[a]pyrene [PMID 30157460]; benzo[e]pyrene [PMID 30157460]; methapyrilene [PMID 30157460].